Relations of Homo sapiens TOMT in HumanCyc, through Pathway Commons
The pairs below are inferred automatically from reactions and complexes. Any citations are for those, not for the pair itself.

TOMT catalyses a step that follows the step catalysed by DBH [PMID 567644, 14416204]; MAT1A [PMID 7057187, 9175157, 10514445, 10581325, 10644686, 12163696 and 3 more]; MAT2A [PMID 7057187, 9175157, 10514445, 10581325, 10644686, 12163696 and 3 more]; MAT2B [PMID 7057187, 9175157, 10514445, 10581325, 10644686, 12163696 and 3 more]; SLC6A2.
TOMT catalyses a step that precedes the step catalysed by AHCY [PMID 7057187, 9586999, 10581325, 12590576, 15024124, 18769049 and 3 more]; AHCYL1; AHCYL2.
TOMT controls consumption of a catechol; orcinol.
TOMT controls production of 3-Methoxy-5-methylphenol; guaiacols.